Curated chemical-gene interactions, Comparative Toxicogenomics Database (part 1 of 2)
Organism: Homo sapiens

The compound results in increased expression of mRNA:
- CEBPB, CXCL8, HSF1, HSPB1, ICAM1, IGFBP4, IL4R, NAB2, ODC1, TANK, TNFRSF10B (PMID 21935477)
- ATP6V1H, BECN1, CTSB, LAMP1, MAP1LC3B, UVRAG (PMID 35182693)
- ABCB1, ABCG2 (PMID 15970668)
- KIT (PMID 27793025)
- NR0B2 (PMID 22414727)
- PPP2CA (PMID 19208803)

The compound results in decreased expression of mRNA:
- AKT1, ALDH2, ALDOC, CCNA2, CCND3, CDK4, EIF4B, EIF4E, GCK, PDHB, PIK3R1, RPS6KB1 (PMID 19208803)
- CDK1, CDK2 (PMID 18190601)
- HK2, PFKM (PMID 25863232)
- FGFR3 (PMID 14562121)
- HDC (PMID 16849647)
- WT1 (PMID 15329907)

The compound results in decreased expression of protein:
- EIF4E, MTOR, PIK3R1, RPS6KB1 (PMID 19208803)
- CTNNB1, FOXM1, RELA (PMID 27492973)
- PDGFB, PDGFRA, PDGFRB (PMID 15786421)
- BCL2 (PMID 23994742)
- BCL2L1 (PMID 11179439)
- BIRC5 (PMID 16254145)
- CCND3 (PMID 15100154)
- FGFR3 (PMID 14562121)
- MCL1 (PMID 26008977)
- NFE2L2 (PMID 35597499)
- PTGS2 (PMID 22245431)
- SLC2A1 (PMID 33070465)

The compound results in increased expression of protein:
- KRT14, KRT5 (PMID 15764042)
- ABCB1 (PMID 34963561)
- BAX (PMID 23994742)
- F3 (PMID 25569083)
- H2AX (PMID 20028860)
- IFNG (PMID 18190601)
- NLRP3 (PMID 35190838)
- PPP2CA (PMID 19208803)
- SQSTM1 (PMID 35182693)
- TP53 (PMID 33070465)

The compound results in decreased phosphorylation of protein:
- EIF4EBP1, RPS6, ULK1 (PMID 35182693)
- LCK, MAPK1, MAPK3 (PMID 15100154)
- AKT1, PDGFRB (PMID 15786421)
- CRKL (PMID 17432977)
- DOK1 (PMID 19366808)
- RET (PMID 15709206)

The compound results in increased phosphorylation of protein:
- AKT1, ATG13, GSK3B, MAPK1, MAPK3 (PMID 35182693)
- NFKBIA, RELA (PMID 21935477)
- H2AX (PMID 26008977)
- RPS6KB1 (PMID 33070465)

The compound results in decreased activity of protein:
- CYP1A1, CYP1B1 (PMID 33814510)
- ABCB11 (PMID 20829430)
- KCNH2 (PMID 35680041)
- KIT (PMID 19789626)

The compound results in increased secretion of protein:
- CXCL8 (PMID 21935477)
- GPT (PMID 29655783)
- IL1B (PMID 35190838)
- VEGFA (PMID 25863232)

The compound results in increased cleavage of protein:
- CASP3, PARP1 (PMID 26008977)
- CASP1 (PMID 35190838)

The compound results in decreased activity of protein mutant form:
- ABL1, BCR (PMID 15329907)

The compound results in decreased phosphorylation of protein mutant form:
- ABL1, BCR (PMID 19366808)

The compound results in increased activity of protein:
- CASP3 (PMID 12135670)
- NR1H4 (PMID 22414727)

The compound results in decreased expression of protein modified form:
- EIF4EBP1 (PMID 19208803)
- PDGFRA (PMID 17614352)

The compound affects the expression of protein:
- CTSB (PMID 35182693)

The compound results in increased methylation of protein:
- RELA (PMID 21935477)

The compound results in decreased localization of protein:
- SOX17 (PMID 24154490)

The compound affects the localization of protein:
- TFEB (PMID 35182693)

The compound results in decreased secretion of protein:
- VEGFA (PMID 16740780)

Interactions in context:
- ABCB1 protein affects the susceptibility to the compound (PMID 28623111)
- ABCB1 protein results in decreased susceptibility to the compound (PMID 24954033)
- the compound inhibits the reaction [Daunorubicin results in increased expression of ABCB1 protein] (PMID 34963561)
- [the compound inhibits the reaction [Daunorubicin results in increased expression of ABCB1 protein]] which results in decreased export of Daunorubicin (PMID 34963561)
- the compound results in increased expression of and results in increased activity of ABCB1 protein (PMID 15970668)
- the compound inhibits the reaction [ABCB11 protein results in increased transport of Taurocholic Acid] (PMID 24014644)
- the compound inhibits the reaction [ABCC10 protein results in decreased abundance of and results in increased secretion of Paclitaxel] (PMID 19841739)
- the compound inhibits the reaction [ABCC10 protein results in decreased susceptibility to Paclitaxel] (PMID 19841739)
- the compound inhibits the reaction [ABCC10 protein results in decreased susceptibility to Vincristine] (PMID 19841739)
- ABCG2 protein results in decreased susceptibility to the compound (PMID 24954033)
- the compound results in increased expression of and results in increased activity of ABCG2 protein (PMID 15970668)
- the compound binds to and results in decreased activity of ABL protein (PMID 33617879)
- ABL1 mutant form results in increased susceptibility to the compound (PMID 15107311)
- ABL1 protein results in decreased susceptibility to the compound (PMID 15039284)
- Gallic Acid promotes the reaction [the compound results in decreased phosphorylation of [BCR protein mutant form binds to ABL1 protein mutant form]] (PMID 22245431)
- the compound inhibits the reaction [ABL1 protein mutant form results in increased phosphorylation of CRKL protein] (PMID 19878872)
- the compound inhibits the reaction [ABL1 protein results in increased phosphorylation of ABL1 protein] (PMID 19878872)
- the compound inhibits the reaction [Acetaldehyde results in increased activity of ABL1 protein] (PMID 17030193)
- the compound inhibits the reaction [[BCR protein mutant form binds to ABL1 protein mutant form] which results in increased chemical synthesis of Histamine] (PMID 16849647)
- the compound inhibits the reaction [[BCR protein mutant form binds to ABL1 protein mutant form] which results in increased expression of HDC mRNA] (PMID 16849647)
- the compound inhibits the reaction [Carbon Tetrachloride results in increased phosphorylation of ABL1 protein] (PMID 17030193)
- the compound inhibits the reaction [Hydrogen Peroxide results in increased activity of ABL1 protein] (PMID 17030193)
- the compound promotes the reaction [Gallic Acid results in decreased phosphorylation of [BCR protein mutant form binds to ABL1 protein mutant form]] (PMID 22245431)
- the compound results in decreased expression of [BCR protein mutant form binds to ABL1 protein mutant form] (PMID 22397755)
- the compound results in decreased phosphorylation of and results in decreased activity of ABL1 protein mutant form (PMID 33070465)
- the compound results in decreased phosphorylation of [BCR protein mutant form binds to ABL1 protein mutant form] (PMID 22245431)
- [platycodin D co-treated with the compound] results in decreased expression of ABL1 protein (PMID 29552859)
- [Vorinostat co-treated with the compound] results in decreased expression of ABL1 protein mutant form (PMID 12446442)
- [Vorinostat co-treated with the compound] results in decreased phosphorylation of ABL1 protein mutant form (PMID 12446442)
- the compound promotes the reaction [Arsenic Trioxide results in decreased expression of AICDA protein] (PMID 21570118)
- the compound promotes the reaction [NVP ADW742 inhibits the reaction [IGF1 protein results in increased phosphorylation of AKT1 protein]] (PMID 16740780)
- [platycodin D co-treated with the compound] results in decreased phosphorylation of and results in decreased expression of AKT1 protein (PMID 29552859)
- [the compound co-treated with tetraarsenic tetrasulfide] results in decreased expression of ALDH2 mRNA (PMID 19208803)
- [the compound co-treated with tetraarsenic tetrasulfide] results in decreased expression of ALDOC mRNA (PMID 19208803)
- [the compound co-treated with alvocidib] results in decreased expression of BAD protein (PMID 12231544)
- [the compound co-treated with saikosaponin D] results in increased expression of BAX protein (PMID 23994742)
- [the compound co-treated with saikosaponin D] results in decreased expression of BCL2 protein (PMID 23994742)
- [Vorinostat co-treated with the compound] results in decreased expression of BCL2L1 protein (PMID 12446442)
- BCL2L11 protein results in increased susceptibility to the compound (PMID 19403302)
- [Vorinostat co-treated with the compound] results in decreased expression of BCR protein mutant form (PMID 12446442)
- [Vorinostat co-treated with the compound] results in decreased phosphorylation of BCR protein mutant form (PMID 12446442)
- [the compound co-treated with alvocidib] results in increased activity of BID protein (PMID 12231544)
- [tetraarsenic tetrasulfide co-treated with the compound] results in decreased expression of BIRC2 mRNA (PMID 19208803)
- BIRC5 protein results in decreased susceptibility to the compound (PMID 16166298, 16254145)
- Acetylcysteine inhibits the reaction [the compound results in increased cleavage of CASP1 protein] (PMID 35190838)
- NLRP3 protein affects the reaction [the compound results in increased cleavage of CASP1 protein] (PMID 35190838)
- pyrrolidine dithiocarbamic acid inhibits the reaction [the compound results in increased cleavage of CASP1 protein] (PMID 35190838)
- Arsenic Trioxide promotes the reaction [the compound results in increased activity of CASP3 protein] (PMID 12135670)
- [BIX 01294 results in increased susceptibility to the compound] which results in increased activity of CASP3 protein (PMID 25079219)
- [the compound co-treated with alvocidib] results in increased activity of CASP3 protein (PMID 12231544)
- [the compound co-treated with saikosaponin D] results in increased cleavage of and results in increased activity of CASP3 protein (PMID 23994742)
- the compound promotes the reaction [Arsenic Trioxide results in increased activity of CASP3 protein] (PMID 12135670)
- the compound promotes the reaction [ON 01910 results in increased cleavage of CASP3 protein] (PMID 26008977)
- the compound results in increased cleavage of and results in increased activity of CASP3 protein (PMID 23994742)
- the compound results in increased expression of and results in increased cleavage of CASP3 protein (PMID 35190838)
- ON 01910 promotes the reaction [the compound results in increased cleavage of CASP3 protein] (PMID 26008977)
- [ovatodiolide co-treated with the compound] results in increased cleavage of CASP3 protein (PMID 38000454)
- ovatodiolide promotes the reaction [the compound results in increased cleavage of CASP3 protein] (PMID 38000454)
- [platycodin D co-treated with the compound] results in increased cleavage of CASP3 protein (PMID 29552859)
- Tretinoin promotes the reaction [the compound results in increased activity of CASP3 protein] (PMID 17915318)
- [the compound co-treated with alvocidib] results in increased activity of CASP8 protein (PMID 12231544)
- [tetraarsenic tetrasulfide co-treated with the compound] results in increased expression of CASP8 mRNA (PMID 19208803)
- [platycodin D co-treated with the compound] results in increased cleavage of CASP9 protein (PMID 29552859)
- [tetraarsenic tetrasulfide co-treated with the compound] results in increased expression of CBL mRNA (PMID 19208803)
- the compound inhibits the reaction [[IL1B protein co-treated with IFNG protein] results in increased secretion of CCL2 protein] (PMID 21935477)
- [the compound co-treated with tetraarsenic tetrasulfide] results in decreased expression of CCNA2 mRNA (PMID 19208803)
- [the compound co-treated with tetraarsenic tetrasulfide] results in decreased expression of CCND3 mRNA (PMID 19208803)
- [the compound co-treated with tetraarsenic tetrasulfide] results in decreased expression of CDK1 mRNA (PMID 19208803)
- [the compound co-treated with tetraarsenic tetrasulfide] results in decreased expression of CDK4 mRNA (PMID 19208803)
- [Vorinostat co-treated with the compound] results in increased expression of CDKN1B protein (PMID 12446442)
- [tetraarsenic tetrasulfide co-treated with the compound] results in decreased expression of CFLAR mRNA (PMID 19208803)
- the compound inhibits the reaction [Acetaldehyde results in increased expression of COL1A1 mRNA] (PMID 17030193)
- the compound inhibits the reaction [Acetaldehyde results in increased expression of COL1A1 protein] (PMID 17030193)
- [ON 01910 co-treated with the compound] results in decreased phosphorylation of CRKL protein (PMID 26008977)
- the compound promotes the reaction [Niclosamide results in decreased expression of CTNNB1 protein] (PMID 27492973)
- Niclosamide promotes the reaction [the compound results in decreased expression of CTNNB1 protein] (PMID 27492973)
- [tetraarsenic tetrasulfide co-treated with the compound] results in increased expression of CUL1 mRNA (PMID 19208803)
- the compound inhibits the reaction [[IL1B protein co-treated with IFNG protein] results in increased secretion of CXCL10 protein] (PMID 21935477)
- the compound inhibits the reaction [[IL1B protein co-treated with IFNG protein] results in increased expression of CXCL8 mRNA] (PMID 21935477)
- the compound inhibits the reaction [[IL1B protein co-treated with IFNG protein] results in increased secretion of CXCL8 protein] (PMID 21935477)
- the compound inhibits the reaction [[IL1B protein co-treated with IFNG protein] results in increased secretion of CXCL9 protein] (PMID 21935477)
- CYP2C8 protein results in decreased methylation of the compound (PMID 20977456)
- CYP3A4 protein results in decreased methylation of the compound (PMID 20977456)
- CYP3A5 protein results in decreased methylation of the compound (PMID 20977456)
- CYP3A7 protein results in decreased methylation of the compound (PMID 20977456)
- [tetraarsenic tetrasulfide co-treated with the compound] results in increased expression of DEDD2 mRNA (PMID 19208803)
- [the compound co-treated with alvocidib] results in increased secretion of DIABLO protein (PMID 12231544)
- tetraarsenic tetrasulfide promotes the reaction [the compound results in decreased expression of EIF4EBP1 protein modified form] (PMID 19208803)
- [tetraarsenic tetrasulfide co-treated with the compound] results in increased expression of FADD mRNA (PMID 19208803)
- [tetraarsenic tetrasulfide co-treated with the compound] results in increased expression of FBXO16 mRNA (PMID 19208803)
- [tetraarsenic tetrasulfide co-treated with the compound] results in increased expression of FBXW4P1 mRNA (PMID 19208803)
- [FIP1L1 gene mutant form binds to PDGFRA gene mutant form] which results in increased susceptibility to the compound (PMID 28347583)
- the compound promotes the reaction [Niclosamide results in decreased expression of FOXM1 protein] (PMID 27492973)
- Niclosamide promotes the reaction [the compound results in decreased expression of FOXM1 protein] (PMID 27492973)
- [the compound co-treated with tetraarsenic tetrasulfide] results in decreased expression of GCK mRNA (PMID 19208803)
- the compound promotes the reaction [ON 01910 results in increased phosphorylation of H2AX protein] (PMID 26008977)
- ON 01910 promotes the reaction [the compound results in increased phosphorylation of H2AX protein] (PMID 26008977)
- the compound inhibits the reaction [KIT protein results in increased expression of HMOX1 protein] (PMID 17420286)
- the compound inhibits the reaction [[IL1B protein co-treated with IFNG protein] results in increased phosphorylation of NFKBIA protein] (PMID 21935477)
- the compound inhibits the reaction [[IL1B protein co-treated with IFNG protein] results in increased phosphorylation of STAT1 protein] (PMID 21935477)
- the compound promotes the reaction [NVP ADW742 inhibits the reaction [IGF1 protein results in increased phosphorylation of MTOR protein]] (PMID 16740780)
- Acetylcysteine inhibits the reaction [the compound results in increased secretion of IL1B protein] (PMID 35190838)
- NLRP3 protein affects the reaction [the compound results in increased secretion of IL1B protein] (PMID 35190838)
- pyrrolidine dithiocarbamic acid inhibits the reaction [the compound results in increased secretion of IL1B protein] (PMID 35190838)
- [the compound co-treated with alvocidib] results in increased activity of JUN protein (PMID 12231544)
- LYN protein results in decreased susceptibility to the compound (PMID 17432977)
- LYN results in decreased susceptibility to the compound (PMID 17595328)
- [Mycophenolic Acid co-treated with the compound] results in decreased phosphorylation of LYN protein (PMID 15604220)
- LYRM9 gene affects the susceptibility to the compound (PMID 27008852)
- [the compound co-treated with 7-hydroxystaurosporine] results in decreased phosphorylation of and results in decreased expression of MAPK1 protein (PMID 26456889)
- the compound inhibits the reaction [Acetaldehyde results in increased phosphorylation of and results in increased activity of MAPK1 protein] (PMID 17030193)
- [the compound co-treated with 7-hydroxystaurosporine] results in decreased phosphorylation of and results in decreased expression of MAPK3 protein (PMID 26456889)
- the compound inhibits the reaction [Acetaldehyde results in increased phosphorylation of and results in increased activity of MAPK3 protein] (PMID 17030193)
- [the compound co-treated with alvocidib] results in decreased expression of MCL1 protein (PMID 12231544)
- the compound promotes the reaction [ON 01910 results in decreased expression of MCL1 protein] (PMID 26008977)
- ON 01910 promotes the reaction [the compound results in decreased expression of MCL1 protein] (PMID 26008977)
- [the compound co-treated with Ficusin] results in decreased expression of MTOR protein (PMID 35597499)
- [platycodin D co-treated with the compound] results in decreased phosphorylation of and results in decreased expression of MTOR protein (PMID 29552859)
- tetraarsenic tetrasulfide promotes the reaction [the compound results in decreased expression of MTOR protein] (PMID 19208803)
- [the compound co-treated with Ficusin] results in decreased expression of NFE2L2 protein (PMID 35597499)
- the compound results in decreased activity of [NFKB1 protein binds to RELA protein] (PMID 15100154)
- Acetylcysteine inhibits the reaction [the compound results in increased expression of NLRP3 protein] (PMID 35190838)
- pyrrolidine dithiocarbamic acid inhibits the reaction [the compound results in increased expression of NLRP3 protein] (PMID 35190838)
- pregna-4,17-diene-3,16-dione inhibits the reaction [the compound results in increased expression of NR0B2 mRNA] (PMID 22414727)
- pregna-4,17-diene-3,16-dione inhibits the reaction [the compound results in increased activity of NR1H4 protein] (PMID 22414727)
- [BIX 01294 results in increased susceptibility to the compound] which results in increased cleavage of PARP1 protein (PMID 25079219)
- the compound promotes the reaction [ON 01910 results in increased cleavage of PARP1 protein] (PMID 26008977)
- the compound promotes the reaction [ovatodiolide results in increased cleavage of PARP1 protein] (PMID 38000454)
- ON 01910 promotes the reaction [the compound results in increased cleavage of PARP1 protein] (PMID 26008977)
- ovatodiolide promotes the reaction [the compound results in increased cleavage of PARP1 protein] (PMID 38000454)
- [platycodin D co-treated with the compound] results in increased cleavage of and results in decreased expression of PARP1 protein (PMID 29552859)
- [PLK1 mutant form results in increased susceptibility to the compound] which results in increased cleavage of PARP1 protein (PMID 26008977)
- PLK1 protein affects the reaction [the compound results in increased cleavage of PARP1 protein] (PMID 26008977)
- Progesterone promotes the reaction [the compound results in decreased expression of PDGFRA protein] (PMID 17614352)
- Progesterone promotes the reaction [the compound results in decreased expression of PDGFRA protein modified form] (PMID 17614352)
- [the compound co-treated with tetraarsenic tetrasulfide] results in decreased expression of PDHB mRNA (PMID 19208803)
- PLK1 mutant form results in increased susceptibility to the compound (PMID 26008977)
- the compound inhibits the reaction [Acetaldehyde results in increased phosphorylation of and results in decreased activity of PPARG protein] (PMID 17030193)
- the compound inhibits the reaction [Acetaldehyde results in increased phosphorylation of and results in increased activity of PRKCD protein] (PMID 17030193)
- the compound promotes the reaction [PTEN gene mutant form results in increased susceptibility to 2-(1H-indazol-4-yl)-6-(4-methanesulfonylpiperazin-1-ylmethyl)-4-morpholin-4-ylthieno(3,2-d)pyrimidine] (PMID 23231951)
- Gallic Acid promotes the reaction [the compound results in decreased expression of PTGS2 protein] (PMID 22245431)
- the compound promotes the reaction [Gallic Acid results in decreased expression of PTGS2 protein] (PMID 22245431)
- [the compound co-treated with 7-hydroxystaurosporine] results in decreased expression of RAF1 protein (PMID 26456889)
- the compound results in decreased phosphorylation of and results in decreased expression of RB1 protein (PMID 15100154)

Compound: Imatinib Mesylate (MeSH D000068877)
